# Methane metabolism (part 2 of 2)
KEGG reference pathway map00680

Formaldehyde assimilation, ribulose monophosphate pathway (module M00345)
2. Reaction R05339: D-arabino-Hex-3-ulose 6-phosphate <=> D-Fructose 6-phosphate [EC 5.3.1.27]. Catalysed by 6-phospho-3-hexuloisomerase (hxlB, K08094); 3-hexulose-6-phosphate synthase / 6-phospho-3-hexuloisomerase (hps-phi, K13831).
3. D-Fructose 6-phosphate => D-Fructose 1,6-bisphosphate. Reaction R00756: ATP + D-Fructose 6-phosphate <=> ADP + D-Fructose 1,6-bisphosphate [EC 2.7.1.11]. Catalysed by 6-phosphofructokinase 1 (pfkA, PFK, K00850); 6-phosphofructokinase 2 (pfkB, K16370); ATP-dependent phosphofructokinase / diphosphate-dependent phosphofructokinase (pfk, pfp, K21071); 6-phosphofructokinase (PFK9, K24182). Genes: human PFKL, PFKM, PFKP; budding yeast PFK1, PFK2; Arabidopsis PFK5, PFK3, PFK1, PFK6, PFK2, PFK7, PFK4; E. coli pfkA, pfkB.
4. D-Fructose 1,6-bisphosphate <=> D-Glyceraldehyde 3-phosphate. Reaction R01068 (fbp, ALDO, FBA, fbaB, fructose-bisphosphate aldolase / 6-deoxy-5-ketofructose 1-phosphate synthase, fructose-bisphosphate aldolase / 2-amino-3,7-dideoxy-D-threo-hept-6-ulosonate synthase), as in step 3 of module M00344.

Serine biosynthesis, glycerate-3P => serine (module M00020)
1. 3-Phospho-D-glycerate => 3-Phosphonooxypyruvate. Reaction R01513: 3-Phospho-D-glycerate + NAD+ <=> 3-Phosphonooxypyruvate + NADH + H+ [EC 1.1.1.95]. Catalysed by D-3-phosphoglycerate dehydrogenase / 2-oxoglutarate reductase (serA, PHGDH, K00058). Genes: human PHGDH; budding yeast SER3, SER33; Arabidopsis PGDH, AT3G19480, EDA9; E. coli serA.
2. 3-Phosphonooxypyruvate => O-Phospho-L-serine. Reaction R04173: O-Phospho-L-serine + 2-Oxoglutarate <=> 3-Phosphonooxypyruvate + L-Glutamate [EC 2.6.1.52]. Catalysed by phosphoserine aminotransferase (serC, PSAT1, K00831); phosphoserine transaminase (K28205). Genes: human PSAT1; budding yeast SER1; Arabidopsis AT2G17630, PSAT; E. coli serC.
3. O-Phospho-L-serine => L-Serine. Reaction R00582: O-Phospho-L-serine + H2O <=> L-Serine + Orthophosphate [EC 3.1.3.3]. Catalysed by phosphoserine phosphatase (serB, PSPH, K01079); phosphoserine / homoserine phosphotransferase (thrH, K02203); phosphoserine phosphatase (psp, K22305); phosphoserine phosphatase (ysaA, K25528). Genes: human PSPH; budding yeast SER2; Arabidopsis PSP; E. coli serB.

Methanogenesis, methanol => methane (module M00356)
1. Methanol => 2-(Methylthio)ethanesulfonate. Reaction R09098: Methanol + Coenzyme M <=> 2-(Methylthio)ethanesulfonate + H2O [EC 2.1.1.246, 2.1.1.90]. Catalysed by methanol---5-hydroxybenzimidazolylcobamide Co-methyltransferase (mtaB, K04480); [methyl-Co(III) methanol/glycine betaine-specific corrinoid protein]:coenzyme M methyltransferase (mtaA, K14080); methanol corrinoid protein (mtaC, K14081).
2. 2-(Methylthio)ethanesulfonate + Coenzyme B => Methane + Coenzyme M 7-mercaptoheptanoylthreonine-phosphate heterodisulfide. Reaction R04541 (mcrA, mcrB, mcrG), as in step 7 of module M00567.
3. Coenzyme M 7-mercaptoheptanoylthreonine-phosphate heterodisulfide => Coenzyme B. Reaction R11931 (hdrA2, hdrB2, hdrC2, hdrA1, hdrB1, hdrC1), as in step 8 of module M00567. Alternatively: Reaction R04540 (hdrD, hdrE), as in step 8 of module M00567. Alternatively: Reaction R11928 (hdrA2, hdrB2, hdrC2), as in step 8 of module M00567. Alternatively: Reaction R11943 (hdrA2, hdrB2, hdrC2, mvhA, mvhD, mvhG), as in step 8 of module M00567. Alternatively: Reaction R11944 (fdhB, hdrA2, hdrB2, hdrC2, mvhD, fdhA), as in step 8 of module M00567.

Acetyl-CoA pathway, CO2 => acetyl-CoA (module M00422)
1. CO2 <=> CO. Reaction R07157: CO + H2O + 2 Oxidized ferredoxin <=> CO2 + 2 Reduced ferredoxin + 2 H+ [EC 1.2.7.4]. Catalysed by anaerobic carbon-monoxide dehydrogenase, CODH/ACS complex subunit alpha (cdhA, K00192); anaerobic carbon-monoxide dehydrogenase, CODH/ACS complex subunit epsilon (cdhB, K00195); anaerobic carbon-monoxide dehydrogenase iron sulfur subunit (cooF, K00196); anaerobic carbon-monoxide dehydrogenase catalytic subunit (cooS, acsA, K00198).
2. CO => Acetyl-CoA. Reaction R09096 (cdhC, cdhD, cdhE), as in step 3 of module M00357. Alternatively: Reaction R10219: Acetyl-CoA + Tetrahydrosarcinapterin <=> CoA + 5-Methyl-H4SPT + CO. Catalysed by acetyl-CoA decarbonylase/synthase, CODH/ACS complex subunit beta (cdhC, K00193); acetyl-CoA decarbonylase/synthase, CODH/ACS complex subunit delta (cdhD, acsD, K00194); acetyl-CoA decarbonylase/synthase, CODH/ACS complex subunit gamma (cdhE, acsC, K00197).

Methane oxidation, methanotroph, methane => formaldehyde (module M00174)
1. Methane => Methanol. Reaction R01142: Methane + Oxygen + NADH + H+ <=> Methanol + NAD+ + H2O [EC 1.14.13.25]. Catalysed by methane monooxygenase component A alpha chain (mmoX, K16157); methane monooxygenase component A beta chain (mmoY, K16158); methane monooxygenase component A gamma chain (mmoZ, K16159); methane monooxygenase regulatory protein B (mmoB, K16160); methane monooxygenase component C (mmoC, K16161); methane monooxygenase component D (mmoD, K16162). Alternatively: Reaction R09518: Methane + Hydroquinone + Oxygen <=> Methanol + Quinone + H2O [EC 1.14.18.3]. Catalysed by methane monooxygenase subunit A (pmoA, K10944); methane/ammonia monooxygenase subunit B (pmoB-amoB, K10945); methane/ammonia monooxygenase subunit C (pmoC-amoC, K10946).
2. Methanol => Formaldehyde. Reaction R01146: Methanol + 2 Ferricytochrome cL <=> Formaldehyde + 2 Ferrocytochrome cL + 2 H+ [EC 1.1.2.10, 1.1.2.7]. Catalysed by methanol dehydrogenase (cytochrome c) subunit 1 (mdh1, mxaF, K14028); methanol dehydrogenase (cytochrome c) subunit 2 (mdh2, mxaI, K14029); lanthanide-dependent methanol dehydrogenase (xoxF, K23995).

Further reactions
* L-Serine => 5,10-Methylenetetrahydromethanopterin. Reaction R09099: L-Serine + 5,6,7,8-Tetrahydromethanopterin <=> 5,10-Methylenetetrahydromethanopterin + Glycine + H2O [EC 2.1.2.1]. Catalysed by glycine hydroxymethyltransferase (glyA, SHMT, K00600). Genes: human SHMT1, SHMT2; budding yeast SHM1, SHM2; Arabidopsis SHM6, SHM7, EDA36, SHM4, SHM3, SHM1, SHM2; E. coli glyA.
* 5,10-Methylenetetrahydromethanopterin => 5,10-Methenyltetrahydromethanopterin. Reaction R08059: 5,10-Methylenetetrahydromethanopterin + NADP+ <=> 5,10-Methenyltetrahydromethanopterin + NADPH [EC 1.5.1.-]. Catalysed by methylenetetrahydrofolate/methylenetetrahydromethanopterin dehydrogenase (NADP+) (mtdA, K00300); methylene-tetrahydromethanopterin dehydrogenase (mtdB, K10714).
* Reaction R01518: 2-Phospho-D-glycerate <=> 3-Phospho-D-glycerate [EC 5.4.2.11, 5.4.2.12]. Catalysed by 2,3-bisphosphoglycerate-dependent phosphoglycerate mutase (PGAM, gpmA, K01834); 2,3-bisphosphoglycerate-independent phosphoglycerate mutase (gpmI, K15633); 2,3-bisphosphoglycerate-dependent phosphoglycerate mutase (gpmB, K15634); 2,3-bisphosphoglycerate-independent phosphoglycerate mutase (apgM, K15635). Genes: human PGAM4, PGAM1, PGAM2; budding yeast GPM2, GPM1, GPM3; Arabidopsis AT1G22170, PGM, iPGAM1, iPGAM2, AT3G50520; E. coli gpmA, gpmM, ytjC.
* Phosphoenolpyruvate => Enolpyruvoyl-2-diphospho-5'-guanosine. Reaction R12646: Phosphoenolpyruvate + GTP <=> Enolpyruvoyl-2-diphospho-5'-guanosine + Diphosphate [EC 2.7.7.105]. Catalysed by 2-phospho-L-lactate/phosphoenolpyruvate guanylyltransferase (cofC, fbiD, K14941).
* Enolpyruvoyl-2-diphospho-5'-guanosine + 7,8-Didemethyl-8-hydroxy-5-deazariboflavin => Dehydro coenzyme F420-0. Reaction R12648: Enolpyruvoyl-2-diphospho-5'-guanosine + 7,8-Didemethyl-8-hydroxy-5-deazariboflavin <=> GMP + Dehydro coenzyme F420-0 [EC 2.7.8.28]. Catalysed by LPPG:FO 2-phospho-L-lactate transferase (cofD, K11212).
* Dehydro coenzyme F420-0 => Coenzyme F420-0. Reaction R12720: Coenzyme F420-0 + FMN <=> Dehydro coenzyme F420-0 + Reduced FMN [EC 1.3.8.17]. Catalysed by dehydro coenzyme F420 reductase / coenzyme F420-0:L-glutamate ligase / coenzyme F420-1:gamma-L-glutamate ligase (fbiB, K24998).
* CO2 => Formate. Reaction R00134: Formate + NADP+ <=> CO2 + NADPH + H+ [EC 1.17.1.10]. Catalysed by formate dehydrogenase (NADP+) alpha subunit (fdhA, K05299); formate dehydrogenase (NADP+) beta subunit (fdhB, K15022).
* Formate => CO2. Reaction R00519: Formate + NAD+ <=> H+ + CO2 + NADH [EC 1.17.1.9]. Catalysed by formate dehydrogenase (FDH, K00122); formate dehydrogenase major subunit (fdoG, fdhF, K00123); formate dehydrogenase iron-sulfur subunit (fdoH, fdsB, K00124); formate dehydrogenase subunit delta (fdsD, K00126); formate dehydrogenase subunit gamma (fdoI, fdsG, K00127); formate dehydrogenase beta subunit (fdwB, K22515). Genes: budding yeast FDH1; Arabidopsis FDH; E. coli fdoG, fdoH, fdoI.
* CO2 => Formate. Reaction R12754: CO2 + Hydrogen <=> Formate [EC 1.17.98.5, 1.17.98.-]. Catalysed by formate dehydrogenase (hydrogenase) / hydrogen-dependent carbon dioxide reductase (fdhF, K22015); iron hydrogenase HydA2 (hydA2, K25123); FeS-containing electron transfer protein (hycB, K25124). Genes: E. coli fdhF.
* Formate => CO2. Reaction R10797: Formate + Coenzyme F420 <=> CO2 + Reduced coenzyme F420 [EC 1.17.98.3]. Catalysed by formate dehydrogenase (coenzyme F420) beta subunit (fdhB, K00125); formate dehydrogenase (coenzyme F420) alpha subunit (fdhA, K22516).
* Formylmethanofuran => Formate. Reaction R08060: Formylmethanofuran + H2O <=> Formate + Methanofuran [EC 1.2.7.12]. Catalysed by formylmethanofuran dehydrogenase subunit A (fwdA, fmdA, K00200); formylmethanofuran dehydrogenase subunit B (fwdB, fmdB, K00201); formylmethanofuran dehydrogenase subunit C (fwdC, fmdC, K00202); formylmethanofuran dehydrogenase subunit D (fwdD, fmdD, K00203); 4Fe-4S ferredoxin (fwdH, K00204); 4Fe-4S ferredoxin (fwdF, fmdF, K00205); 4Fe-4S ferredoxin (fwdG, K11260); formylmethanofuran dehydrogenase subunit E (fwdE, fmdE, K11261).
* Links Coenzyme M + 5-Methyl-H4SPT and 2-(Methylthio)ethanesulfonate + Tetrahydrosarcinapterin. Reaction R12291: 5-Methyl-H4SPT + Coenzyme M + 2 Sodium cation(side 1) <=> Tetrahydrosarcinapterin + 2-(Methylthio)ethanesulfonate + 2 Sodium cation(side 2) [EC 7.2.1.4]. Catalysed by tetrahydromethanopterin S-methyltransferase subunit A (mtrA, K00577); tetrahydromethanopterin S-methyltransferase subunit B (mtrB, K00578); tetrahydromethanopterin S-methyltransferase subunit C (mtrC, K00579); tetrahydromethanopterin S-methyltransferase subunit D (mtrD, K00580); tetrahydromethanopterin S-methyltransferase subunit E (mtrE, K00581); tetrahydromethanopterin S-methyltransferase subunit F (mtrF, K00582); tetrahydromethanopterin S-methyltransferase subunit G (mtrG, K00583); tetrahydromethanopterin S-methyltransferase subunit H (mtrH, K00584).
* Acetyl-CoA => Pyruvate. Reaction R01196: 2 Reduced ferredoxin + Acetyl-CoA + CO2 + 2 H+ <=> 2 Oxidized ferredoxin + Pyruvate + CoA [EC 1.2.7.1, 1.2.7.11]. Catalysed by pyruvate ferredoxin oxidoreductase alpha subunit (porA, K00169); pyruvate ferredoxin oxidoreductase beta subunit (porB, K00170); pyruvate ferredoxin oxidoreductase delta subunit (porD, K00171); pyruvate ferredoxin oxidoreductase gamma subunit (porC, porG, K00172); 2-oxoisovalerate/pyruvate ferredoxin oxidoreductase gamma subunit (vorG, porG, K00189).
* Pyruvate => Phosphoenolpyruvate. Reaction R00199: ATP + Pyruvate + H2O <=> AMP + Phosphoenolpyruvate + Orthophosphate [EC 2.7.9.2]. Catalysed by pyruvate, water dikinase (pps, ppsA, K01007). Genes: E. coli ppsA.
* Coenzyme F420 => Reduced coenzyme F420. Reaction R03025: Coenzyme F420 + Hydrogen <=> Reduced coenzyme F420 [EC 1.12.98.1]. Catalysed by coenzyme F420 hydrogenase subunit alpha (frhA, K00440); coenzyme F420 hydrogenase subunit beta (frhB, K00441); coenzyme F420 hydrogenase subunit delta (frhD, K00442); coenzyme F420 hydrogenase subunit gamma (frhG, K00443).
* Coenzyme F420 => Coenzyme F420-3. Reaction R09401: ATP + Coenzyme F420 + L-Glutamate <=> ADP + Coenzyme F420-3 + Orthophosphate [EC 6.3.2.32]. Catalysed by gamma-F420-2:alpha-L-glutamate ligase (cofF, K14940).
* Methylamine => Formaldehyde. Reaction R00606: Methylamine + H2O + 2 Amicyanin <=> Formaldehyde + Ammonia + 2 Reduced amicyanin + 2 H+ [EC 1.4.9.1]. Catalysed by quinohemoprotein amine dehydrogenase (qhpA, K08685); methylamine dehydrogenase light chain (mauA, K15228); methylamine dehydrogenase heavy chain (mauB, K15229).
* Formaldehyde => Formate. Reaction R00604: Formaldehyde + NAD+ + H2O <=> Formate + NADH + H+ [EC 1.2.1.46]. Catalysed by glutathione-independent formaldehyde dehydrogenase (fdhA, K00148).
* Formaldehyde => Formate + Methanol. Reaction R00614: 2 Formaldehyde + H2O <=> Formate + Methanol [EC 1.2.98.1]. Catalysed by formaldehyde dismutase / methanol dehydrogenase (mdo, K17067); formaldehyde dismutase (fdm, K17068).
* Methanol => Formaldehyde. Reaction R00605: Methanol + NAD+ <=> Formaldehyde + NADH + H+ [EC 1.1.1.244]. Catalysed by methanol dehydrogenase (mdh, K00093).
* Formaldehyde <=> S-(Hydroxymethyl)glutathione. Reaction R06982: Glutathione + Formaldehyde <=> S-(Hydroxymethyl)glutathione [EC 4.4.1.22]. Catalysed by S-(hydroxymethyl)glutathione synthase (gfa, K03396).
* S-(Hydroxymethyl)glutathione => S-Formylglutathione. Reaction R06983: S-(Hydroxymethyl)glutathione + NAD+ <=> S-Formylglutathione + NADH + H+ [EC 1.1.1.284]. Catalysed by S-(hydroxymethyl)glutathione dehydrogenase / alcohol dehydrogenase (frmA, ADH5, K00121). Genes: human ADH5; budding yeast SFA1; Arabidopsis AT1G22430, AT1G22440, AT4G22110, AT5G42250, HOT5; E. coli frmA.
* S-Formylglutathione => Formate. Reaction R00527: S-Formylglutathione + H2O <=> Formate + Glutathione [EC 3.1.2.12]. Catalysed by S-formylglutathione hydrolase (frmB, ESD, K01070). Genes: human ESD; budding yeast YJL068C; Arabidopsis SFGH; E. coli frmB, yeiG.
* 5,6,7,8-Tetrahydromethanopterin + Formaldehyde => 5,10-Methylenetetrahydromethanopterin. Reaction R08058: 5,6,7,8-Tetrahydromethanopterin + Formaldehyde <=> 5,10-Methylenetetrahydromethanopterin + H2O [EC 4.2.1.147]. Catalysed by 5,6,7,8-tetrahydromethanopterin hydro-lyase (fae, K10713); bifunctional enzyme Fae/Hps (fae-hps, K13812).
* Methanol => Formaldehyde. Reaction R00608: Methanol + Oxygen <=> Formaldehyde + Hydrogen peroxide [EC 1.1.3.13]. Catalysed by alcohol oxidase (MOX, K17066).
* Methylamine => N-Methyl-L-glutamate. Reaction R01586: Methylamine + L-Glutamate <=> Ammonia + N-Methyl-L-glutamate [EC 2.1.1.21]. Catalysed by methylamine---glutamate N-methyltransferase subunit A (mgsA, K22081); methylamine---glutamate N-methyltransferase subunit B (mgsB, K22082); methylamine---glutamate N-methyltransferase subunit C (mgsC, K22083).
* N-Methyl-L-glutamate => Formaldehyde. Reaction R00609: N-Methyl-L-glutamate + Acceptor + H2O <=> L-Glutamate + Formaldehyde + Reduced acceptor [EC 1.5.99.5]. Catalysed by methylglutamate dehydrogenase subunit A (mgdA, K22084); methylglutamate dehydrogenase subunit B (mgdB, K22085); methylglutamate dehydrogenase subunit C (mgdC, K22086); methylglutamate dehydrogenase subunit D (mgdD, K22087).
* Dimethylamine => Methylamine. Reaction R01588: Dimethylamine + H2O + Electron-transferring flavoprotein <=> Methylamine + Formaldehyde + Reduced electron-transferring flavoprotein [EC 1.5.8.1]. Catalysed by dimethylamine/trimethylamine dehydrogenase (dmd-tmd, K00317).
* Trimethylamine => Dimethylamine. Reaction R02511: Trimethylamine + H2O + Electron-transferring flavoprotein <=> Dimethylamine + Formaldehyde + Reduced electron-transferring flavoprotein [EC 1.5.8.2]. Catalysed by dimethylamine/trimethylamine dehydrogenase (dmd-tmd, K00317).
* Trimethylamine => Trimethylamine N-oxide. Reaction R05623: Trimethylamine + NADPH + H+ + Oxygen <=> Trimethylamine N-oxide + NADP+ + H2O [EC 1.14.13.148]. Catalysed by trimethylamine monooxygenase (tmm, K18277).
* Trimethylamine N-oxide => Dimethylamine. Reaction R02512: Trimethylamine N-oxide <=> Dimethylamine + Formaldehyde [EC 4.1.2.32]. Catalysed by trimethylamine-oxide aldolase (tdm, K28979).
* Trimethylamine N-oxide => Trimethylamine. Reaction R02560: Trimethylamine + 2 Ferricytochrome c + H2O <=> Trimethylamine N-oxide + 2 Ferrocytochrome c + 2 H+ [EC 1.7.2.3]. Catalysed by trimethylamine-N-oxide reductase (cytochrome c) (torA, K07811); trimethylamine-N-oxide reductase (cytochrome c) (torZ, K07812). Genes: E. coli torA, torZ.
* D-Fructose 6-phosphate => D-Fructose 1,6-bisphosphate. Reaction R05805: ADP + D-Fructose 6-phosphate <=> AMP + D-Fructose 1,6-bisphosphate [EC 2.7.1.146]. Catalysed by ADP-dependent phosphofructokinase/glucokinase (pfkC, K00918).
* 2-Oxoadipate => (R)-(Homo)2-citrate. Reaction R08331: 2-Oxoadipate + Acetyl-CoA + H2O <=> (R)-(Homo)2-citrate + CoA [EC 2.3.3.-]. Catalysed by methanogen homocitrate synthase (aksA, K10977).
* (R)-(Homo)2-citrate => cis-(Homo)2-aconitate. Reaction R10392: (R)-(Homo)2-citrate <=> cis-(Homo)2-aconitate + H2O [EC 4.2.1.114]. Catalysed by methanogen homoaconitase large subunit (aksD, K16792); methanogen homoaconitase small subunit (aksE, K16793).
* cis-(Homo)2-aconitate => (-)-threo-Iso(homo)2-citrate. Reaction R10393: cis-(Homo)2-aconitate + H2O <=> (-)-threo-Iso(homo)2-citrate [EC 4.2.1.114]. Catalysed by methanogen homoaconitase large subunit (aksD, K16792); methanogen homoaconitase small subunit (aksE, K16793).
* (-)-threo-Iso(homo)2-citrate => 2-Oxopimelate. Reaction R08214: (-)-threo-Iso(homo)2-citrate + NAD+ <=> 2-Oxopimelate + CO2 + NADH + H+ [EC 1.1.1.-]. Catalysed by methanogen homoisocitrate dehydrogenase (aksF, K10978).
* 2-Oxopimelate => (R)-(Homo)3-citrate. Reaction R08332: 2-Oxopimelate + Acetyl-CoA + H2O <=> (R)-(Homo)3-citrate + CoA [EC 2.3.3.-]. Catalysed by methanogen homocitrate synthase (aksA, K10977).
* (R)-(Homo)3-citrate => cis-(Homo)3-aconitate. Reaction R10395: (R)-(Homo)3-citrate <=> cis-(Homo)3-aconitate + H2O [EC 4.2.1.114]. Catalysed by methanogen homoaconitase large subunit (aksD, K16792); methanogen homoaconitase small subunit (aksE, K16793).
* cis-(Homo)3-aconitate => (-)-threo-Iso(homo)3-citrate. Reaction R10396: cis-(Homo)3-aconitate + H2O <=> (-)-threo-Iso(homo)3-citrate [EC 4.2.1.114]. Catalysed by methanogen homoaconitase large subunit (aksD, K16792); methanogen homoaconitase small subunit (aksE, K16793).
* (-)-threo-Iso(homo)3-citrate => 2-Oxosuberate. Reaction R08215: (-)-threo-Iso(homo)3-citrate + NAD+ <=> 2-Oxosuberate + CO2 + NADH + H+ [EC 1.1.1.-]. Catalysed by methanogen homoisocitrate dehydrogenase (aksF, K10978).
* 2-Oxosuberate => 7-Oxoheptanoic acid. Reaction R08328: 2-Oxosuberate <=> 7-Oxoheptanoic acid + CO2.
* Reaction R10397: 7-Oxoheptanoic acid <=> 7-Mercaptoheptanoic acid.
* 7-Mercaptoheptanoic acid => 7-Mercaptoheptanoylthreonine. Reaction R08323: 7-Mercaptoheptanoic acid + L-Threonine + ATP <=> 7-Mercaptoheptanoylthreonine + ADP + Orthophosphate.
* 7-Mercaptoheptanoylthreonine => Coenzyme B. Reaction R08217: 7-Mercaptoheptanoylthreonine + ATP <=> Coenzyme B + ADP [EC 2.7.1.-].

Other orthologs on the map
* methyl coenzyme M reductase system, component A2 (K00400)
* methyl-coenzyme M reductase subunit C (mcrC, K03421)
* methyl-coenzyme M reductase subunit D (mcrD, K03422)
* trimethylamine-N-oxide reductase (cytochrome c), cytochrome c-type subunit TorC (torC, K03532): E. coli torC
* TorA specific chaperone (torD, K03533): E. coli torD
* trimethylamine-N-oxide reductase (cytochrome c), cytochrome c-type subunit TorY (torY, K07821): E. coli torY
* mxaJ protein (mxaJ, K16254)
* cytochrome c-L (mxaG, K16255)
* mxaA protein (mxaA, K16256)
* mxaC protein (mxaC, K16257)
* mxaK protein (mxaK, K16258)
* mxaL protein (mxaL, K16259)
* mxaD protein (mxaD, K16260)

Other compounds on the map
* Tetrahydrofolate (C00101)
* 5,10-Methylenetetrahydrofolate (C00143)
* D-Xylulose 5-phosphate (C00231)
* Methanofuran (C00862)

Modules
* Serine biosynthesis, glycerate-3P => serine (M00020)
* Coenzyme M biosynthesis (M00358)
* Methanogenesis, methanol => methane (M00356)
* Methanogenesis, acetate => methane (M00357)
* Formaldehyde assimilation, serine pathway (M00346)
* Formaldehyde assimilation, xylulose monophosphate pathway (M00344)
* Formaldehyde assimilation, ribulose monophosphate pathway (M00345)
* F420 biosynthesis, archaea (M00378)
* Acetyl-CoA pathway, CO2 => acetyl-CoA (M00422)
* Methanogenesis, methylamine/dimethylamine/trimethylamine => methane (M00563)
* 2-Oxocarboxylic acid chain extension, 2-oxoglutarate => 2-oxoadipate => 2-oxopimelate => 2-oxosuberate (M00608)
* Methanogenesis, CO2 => methane (M00567)
* Methane oxidation, methanotroph, methane => formaldehyde (M00174)
* Methanofuran biosynthesis (M00935)

Related pathways
* Glycolysis / Gluconeogenesis (map00010)
* Pentose phosphate pathway (map00030)
* Glycine, serine and threonine metabolism (map00260)
* Lysine biosynthesis (map00300)
* Glyoxylate and dicarboxylate metabolism (map00630)
* Other carbon fixation pathways (map00720)
* Riboflavin metabolism (map00740)
* Folate biosynthesis (map00790)
* Nitrogen metabolism (map00910)
* Sulfur metabolism (map00920)

Cross-references
* GO: 0015947

References
* Graham DE et al. Identification of coenzyme M biosynthetic phosphosulfolactate synthase: a new family of sulfonate-biosynthesizing enzymes. J Biol Chem 277:13421-9 (2002) doi:10.1074/jbc.M201011200
* Deppenmeier U. The membrane-bound electron transport system of Methanosarcina species. J Bioenerg Biomembr 36:55-64 (2004) doi:10.1023/B:JOBB.0000019598.64642.97
* Hallam SJ et al. Reverse methanogenesis: testing the hypothesis with environmental genomics. Science 305:1457-62 (2004) doi:10.1126/science.1100025
* Welander PV and Metcalf WW. Loss of the mtr operon in Methanosarcina blocks growth on methanol, but not methanogenesis, and reveals an unknown methanogenic pathway. Proc Natl Acad Sci U S A 102:10664-9 (2005) doi:10.1073/pnas.0502623102
* Yurimoto H et al. Assimilation, dissimilation, and detoxification of formaldehyde, a central metabolic intermediate of methylotrophic metabolism. Chem Rec 5:367-75 (2005) doi:10.1002/tcr.20056
* Fricke WF et al. The genome sequence of Methanosphaera stadtmanae reveals why this human intestinal archaeon is restricted to methanol and H2 for methane formation and ATP synthesis. J Bacteriol 188:642-58 (2006) doi:10.1128/JB.188.2.642-658.2006
* Kato N et al. The physiological role of the ribulose monophosphate pathway in bacteria and archaea. Biosci Biotechnol Biochem 70:10-21 (2006) doi:10.1271/bbb.70.10
* Thauer RK et al. Methanogenic archaea: ecologically relevant differences in energy conservation. Nat Rev Microbiol 6:579-91 (2008) doi:10.1038/nrmicro1931
* Liffourrena AS et al. Pseudomonas putida A ATCC 12633 oxidizes trimethylamine aerobically via two different pathways. Arch Microbiol 192:471-6 (2010) doi:10.1007/s00203-010-0577-5
* PubMed ids linked to this entry: 11830598, 15168610, 15353801, 16024727, 16278835, 16385054, 16428816, 18587410, 20437165
